methylarcyriarubin biosynthetic gene cluster from uncultured bacterium (MIBiG BGC0000817)

Organism: uncultured bacterium (NCBI taxon 77133)
Biosynthetic class: other ('Alkaloid')
Locus: KF551863.1, positions 5678-12491. Evidence linking the locus to the compound: Gene expression correlated with compound production
Annotation: completeness complete, quality questionable.

Compounds
- methylarcyriarubin: C21H15N3O2, 341.1164 Da; SMILES O=C(N1C)C(C2=CNC3=CC=CC=C32)=C(C4=CNC5=CC=CC=C54)C1=O; bioactivity: cytotoxic

Genes, in cluster order
- marM (asmbl_6, AHE14572.1): N-methyltransferase MarM. role: tailoring (shown by activity assay)
- marB (asmbl_7, AHE14562.1): chromopyrrolic acid synthase MarB. role: scaffold biosynthesis (shown by activity assay); domains indsynth
- marC (asmbl_8, AHE14552.1): Rieske [2Fe-2S] domain dioxygenase MarC. role: tailoring (shown by activity assay)
- marE (asmbl_9, AHE14571.1): putative VioE-like protein MarE

References: PMID 24648189